LexA regulon
Geobacter sulfurreducens PCA, RegPrecise 3

Biological process: SOS response
Effector: DNA damage
Regulator family: LexA
Regulator locus tag: GSU0041, GSU1617
Regulog: LexA - Desulfuromonadales
Regulator type: Transcription factor
Regulation mode: repressor
Size: 4 genes in 2 operons
Method: comparative genomics reconstruction; positions are relative to the first gene's start codon

Regulated operons:
Operon lexA-Gmet_1440-dinB
  Site: GGTTGTCACATGTATACC at -44 (score 5.5)
  lexA (GSU0041): SOS-response repressor and protease LexA (EC 3.4.21.88)
  Gmet_1440 (GSU0042): Conserved hypothetical protein
  dinB (GSU0043): DNA polymerase IV (EC 2.7.7.7)
Operon lexA
  Site: GGTTGACATATGTCAACC at -36 (score 5.7)
  lexA (GSU1617): SOS-response repressor and protease LexA (EC 3.4.21.88)
